Relevant events involving IRE1A and PERK proteins at mitochondria–ER contacts (MERCs)
Structural and Functional Significance of the Endoplasmic Reticulum Unfolded Protein Response Transducers and Chaperones at the Mitochondria–ER Contacts: A Cancer Perspective. Giuseppina Amodio, et al. Front Cell Dev Biol. 2021;9:641194. PMC8033034, F2

Schematic representation of relevant events involving IRE1α and PERK proteins at mitochondria–ER contacts (MERCs). (A) PERK-involving events at MERCs: (i) PERK tethers the ER to mitochondria promoting the rapid transfer of reactive oxygen species (ROS) signals, likely under the form of lipid hydroperoxides (); (ii) Mitofusin 2 (Mfn2) lies upstream of PERK and under basal conditions maintains PERK inactive (); the PERK/eIF2α/ATF4 signaling pathway upregulates the expression of SERCA1 truncated proteins (S1T) (iii) and sigma-1 receptor (σ1R) (iv) at MERCs (; ). (B) Events involving IRE1α at MERCs: (i) σ1R-dependent stabilization of IRE1α oligomerization at MERCs (); (ii) mitochondrial ubiquitin ligase (MITOL)-dependent ubiquitylation of IRE1α at MERCs prevents ER stress induced apoptosis (); (iii) the AKT-mammalian target of rapamycin (mTOR) signaling attenuates IRE1 RNase activity by promoting the re-establishment of ER-mitochondria contacts (); (iv) IRE1α scaffolds IP3R at MERCs to sustain calcium transfer and mitochondrial bioenergetics (). The putative pro-survival or pro-apoptotic outputs of the depicted events are reported.

Possible Homo sapiens genes, matched automatically to the figure's text: ATF4, MFN2, MTOR
